Pathway figure: Activating mutations and activation of alternative upstream receptors confer resistance to inhibitors targeting aberrant MAPK signaling
Paper: Resistance to Molecularly Targeted Therapies in Melanoma. Meet Patel, et al. Cancers (Basel). 2021 Mar;13(5):1115. PMC7961479, F2
Candidate Homo sapiens genes, from OCR of the figure and alias matching: BRAF, RAC1, TSC2, RHEB, MTOR

Caption: Activating mutations and activation of alternative upstream receptors confer resistance to inhibitors targeting aberrant MAPK signaling. Mutations in RAS, RAF, and MEK, as well as RAF amplification and activation of RAS-independent RAF variants, have been implicated in bypassing MAPK inhibition. Upregulation and activation of additional receptor tyrosine kinases may also contribute to enhanced MAPK signaling or alternative pathway activation, such as PI3K/Akt [,,,,]. EMT has also been shown to contribute to BRAF inhibitor resistance.
